4-hydroxyphenylacetate degradation in Shigella boydii serotype 4 (strain Sb227)

Class: Aromatic compound metabolism

Sub-pathway: pyruvate and succinate semialdehyde from 4-hydroxyphenylacetate
Step 7 of 7: 4-hydroxy-2-oxo-heptane-1,7-dioate aldolase, gene hpcH (SBO_4407), UniProt Q31SY8, EC 4.1.2.52
  4-hydroxy-2-oxoheptanedioate = succinate semialdehyde + pyruvate [RHEA:25788]
  Cofactors: a divalent metal cation
  Evidence for the pathway: by sequence model
